Predicted human protein complexes, hu.MAP 2.0, confidence level 4 of 5 (1 is the highest)

Complex 01768: H3C1;H3C2;H3C3;H3C4;H3C6;H3C7;H3C8;H3C10;H3C11;H3C12, FBLIM1, CHAF1B, CHAF1A, UBR7
Complex 01773: RAB5IF, PDCD1
Complex 01776: METTL15, RBFA
Complex 01782: RPGRIP1L, GKAP1, NPHP4, NPHP1, NEK4, RPGR
Complex 01784: CDK5RAP2, PRKAR2A, PRKAR2B, PRKACG, AKAP14, PRKACB, AKAP11, PRKACA, AKAP5, AKAP9, AKAP1
Complex 01785: ACOT11, ACOT12, ZBTB8A, PNMA5
Complex 01786: SH3PXD2A, ZNF764, TRIM39, SUFU, NEBL
Complex 01787: MT-ATP8, DNAJC28, STOML2, NDUFA9, ATP5PB, CERS2
Complex 01793: STK38L, LATS2, MOB1B, LATS1, MOB1A, MOB2
Complex 01794: VSIG2, TNPO3, XPO6
Complex 01795: ABITRAM, PUS10, TAOK1, ZHX1, ZHX2
Complex 01796: FAM98B, RTRAF, EFL1
Complex 01798: GALNT13, GALNT1
Complex 01803: GINS2, GINS3, TIPIN, GINS4, GINS1, ZPR1, NEU4
Complex 01804: GNAI1, GNAI2, GNAI3, GNAO1, GNA11, RIC8A, GNG11, RGS12, GNB3, GNB1, GNB4, GNG4
Complex 01812: ZNF491, LEG1
Complex 01817: YEATS4, FOXR2, JAZF1, EP400, DMAP1, VPS72, MRGBP, FOXR1, TRRAP, MBTD1, MEAF6, BRD8, EPC2, ING3, EPC1, MYCL, KAT5, MYC
Complex 01821: SERPINB12, SERPINC1, AKR1D1, SCP2, PGK1, GPI, TEX15
Complex 01823: TP53BP1, NT5C3B, USP28
Complex 01837: IRF2BP2, IRF2BPL, IRF2BP1, VGLL4
Complex 01841: C8orf33, ZBTB11, ZC3H8, LARP7, ZCRB1, CTCF
Complex 01842: ANP32E, ANP32A, ANP32B, SET
Complex 01844: RPRD1A, MYZAP, COA1, GPN1
Complex 01846: STXBP3, STX4
Complex 01847: NDRG1, NDRG3, FXYD1
Complex 01854: AKT3, AKT2, AKT1, CDK3, HSP90AB4P
Complex 01856: PRDX6, FDPS
Complex 01859: APPL1, APPL2
Complex 01860: ERP29, GLB1L
Complex 01867: VIPR2, PLIN3
Complex 01868: CTNNA2, CTNNA1, CTNNB1, CDH1
Complex 01879: CCDC91, GGT5, MVK
Complex 01882: FBXL15, CAND1, ECPAS, CAND2, CUL1
Complex 01884: DCUN1D5, ARL2BP, PBXIP1, PNKD, LSS
Complex 01885: LAMTOR1, LAMTOR5, LAMTOR3
Complex 01886: ZNF207, OARD1, TMPO
Complex 01890: CAPNS2, CAPN8, LIX1L, CAST
Complex 01892: SLC25A3, ATAD3A, UQCRC2, MTCH2, TMCO1, TECR, IPO5
Complex 01900: TMEM242, SLC22A9, ELOVL2
Complex 01901: THAP8, BBLN